Caption: Thermal Decomposition Pathway of Cu(II) and Ni(II) Chelates
Paper: Synthesis of Some Novel Nanosized Chelates of Anchoring Bisazo Dye 5-[5-(4,6-Dioxo-2-thioxo-hexahydro-pyrimidin-5-ylazo)-naphthalen-1-ylazo]-2-mercapto-1H-pyrimidine-4,6-dione and Their Applications as Antioxidant and Antitumor Agents. Fatma I. Abouzayed, et al. ACS Omega. 2021 Oct 26;6(42):27737-27754. PMC8552356, SF4
Pathway figure: Thermal Decomposition Pathway of Cu(II) and Ni(II) Chelates
